The Aromatic Acid Exporter (ArAE) Family (TC 2.A.85)
====================================================

Transporter Classification Database family. Class 2: Electrochemical Potential-driven Transporters; subclass 2.A: Porters (uniporters, symporters, antiporters). Superfamily: Major Facilitator (MFS) Superfamily. 56 transport systems.

2.A.85.1.1  YccS of unknown specificity
  Example: YccS of E. coli (720 aas) (P75870) [Bacteria]
  Protein: yccS (P75870) - Inner membrane protein YccS - Escherichia coli (strain K12) - 12 TMS - Cell inner membrane / Multi-pass membrane protein
  PMIDs: 8905232, 9278503, 16738553, 15919996

2.A.85.1.2  p-hydroxybenzoate efflux carrier, AaeB (Van Dyk et al., 2004).
  Example: AaeB (YhcP) of E. coli (655 aas) (P46481) [Gram-negative bacteria]
  Substrates: 4-hydroxybenzoate
  Protein: aaeB (P46481) - p-hydroxybenzoic acid efflux pump subunit AaeB - Escherichia coli (strain K12) - 11 TMS - Cell inner membrane / Multi-pass membrane protein
  PMIDs: 9278503, 16738553, 15489430, 15919996
  Pfam: PF04632

2.A.85.1.3  YhfK of unknown specificity
  Example: YhfK of E. coli (P45537) [Bacteria]
  Protein: yhfK (P45537) - Uncharacterized protein YhfK - Escherichia coli (strain K12) - 9 TMS - Cell membrane / Multi-pass membrane protein
  PMIDs: 9278503, 16738553
  Pfam: PF04632

2.A.85.1.4  Fusaric acid resistance protein
  Example: Bacteria Proteobacteria Fusaric acid resistance protein of Pantoea sp. aB (E0M081)
  Substrates: Fusaric acid
  Protein: E0LV84 - Fusaric acid resistance protein conserved region - Pantoea sp. aB - 11 TMS
  Pfam: PF04632

2.A.85.1.5  Uncharacterized transporter YdhK Bacteria Proteobacteria YdhK of Salmonella typhimurium
  Protein: ydhK (Q8ZPN4) - Uncharacterized transporter YdhK - Salmonella typhimurium (strain LT2 / SGSC1412 / ATCC 700720) - 12 TMS - Cell membrane / Multi-pass membrane protein
  PMIDs: 11677609
  Pfam: PF04632

2.A.85.1.6  Uncharacterized transporter YdhK Bacteria Proteobacteria YdhK of Escherichia coli O157:H7
  Protein: ydhK (Q8X638) - Uncharacterized transporter YdhK - Escherichia coli O157:H7 - 12 TMS - Cell membrane / Multi-pass membrane protein
  PMIDs: 11206551, 11258796
  Pfam: PF04632

2.A.85.1.7  Uncharacterized protein of 635 aas and 9 or 10 TMSs in a 5 (or 6) + hydrophilic domain + 4 TMSs + another hydrophilic domain. The protein shows very little sequence similarity with other members of this family.
  Example: Archaea Euryarchaeota UP of Methanosphaera stadtmanae
  Protein: Q2NFT3 - Hypothetical membrane-spanning protein - Methanosphaera stadtmanae (strain ATCC 43021 / DSM 3091 / JCM 11832 / MCB-3) - 11 TMS

2.A.85.1.8  
  Substrates: folic acid

2.A.85.2.1  An inorganic anion (Cl-/NO3-) transporter, ALMT12, incapable of transporting organic anions; involved in stomatal closure (Sasaki et al., 2010).
  Example: Orf1 of Arabidopsis thaliana (560 aas) (O49696) [Plants]
  Substrates: chloride, nitrate
  Protein: ALMT12 (O49696) - Aluminum-activated malate transporter 12 - Arabidopsis thaliana (Mouse-ear cress) - 5 TMS - Cell inner membrane / Multi-pass membrane protein
  PMIDs: 10617198
  Pfam: PF11744

2.A.85.2.2  Putative protein
  Example: Orf5 of Arabidopsis thaliana (533 aas) (Q9SX23) [Plants]
  Protein: ALMT5 (Q9SX23) - Aluminum-activated malate transporter 5 - Arabidopsis thaliana (Mouse-ear cress) - 5 TMS - Cell inner membrane / Multi-pass membrane protein
  Pfam: PF11744

2.A.85.2.3  The root aluminum-activated malate efflux transporter, ALMT1 (required for aluminum tolerance) (Hoekenga et al., 2006)Plants ALMT1 of Arabidopsis thaliana (Q15EV0)
  Protein: ALMT1 (Q15EV0) - Aluminum-activated malate transporter 1 - Arabidopsis thaliana (Mouse-ear cress) - 5 TMS - Membrane / Multi-pass membrane protein
  PMIDs: 16740662
  Pfam: PF11744

2.A.85.2.4  The anion-selective transporter ALMT1 (transports anions) (35% identical to 2.A.85.2.3) (Pineros et al., 2008)PlantsALMT1 of Zea mays (A1XGH3)
  Substrates: anion
  Protein: A1XGH3 - ALMT1 - Zea mays (Maize) - 6 TMS - Cell inner membrane / Multi-pass membrane protein
  PMIDs: 18069943
  Pfam: PF11744

2.A.85.2.5  Aluminum-activated anion (Malate >> NO3- > Cl-; Malate/Cl- ≈ 20) channel (Zhang et al., 2008) (67% identical to 2.A.85.2.4)
  Example: ALMT1 of Triticum aestivum (Q76LB2) [Plants]
  Substrates: chloride, malate(2-), nitrate
  Protein: ALMT1 (Q76LB2) - Aluminum-activated malate transporter 1 - Triticum aestivum (Wheat) - 6 TMS - Membrane / Multi-pass membrane protein
  PMIDs: 14871306, 16391684
  Pfam: PF11744

2.A.85.2.6  Putative aluminum-activated malate transporter 3 (AtALMT3) Eukaryota Viridiplantae ALMT3 of Arabidopsis thaliana
  Substrates: malate(2-)
  Protein: ALMT3 (Q9LPQ8) - Putative aluminum-activated malate transporter 3 - Arabidopsis thaliana (Mouse-ear cress) - 7 TMS - Membrane / Multi-pass membrane protein
  PMIDs: 11130712, 16740662
  Pfam: PF11744

2.A.85.2.7  The vacuolar ALMT9. Citrate is an open channel blocker. There are probably four subunits, and TMS5 contributes to pore formation (Zhang et al. 2013).
  Example: Eukaryota Viridiplantae ALMT9 of Arabidopsis thaliana
  Protein: ALMT9 (Q9LS46) - Aluminum-activated malate transporter 9 - Arabidopsis thaliana (Mouse-ear cress) - 6 TMS - Vacuole membrane / Multi-pass membrane protein

2.A.85.2.8  Aluminum-activated malate transporter 7, ALMT7, of 462 aas and 6 or 7 TMSs in a 5 or 6 (N-terminal) + 1 or 2 TMS (C-terminal) TMS arrangement. Multiple ALMT subunits combine to form functional anion channels in rice (Zhou et al. 2022).
  Example: ALMT7 of Saccharum hybrid cultivar [Eukaryota, Viridiplantae, Streptophyta]
  Substrates: anion
  Protein: AZQ05610.1 - ALMT7 - Saccharum hybrid cultivar - 5 TMS

2.A.85.2.9  
  Substrates: malate(2-)
  Protein: ALMT7 (Q9XIN1) - Aluminum-activated malate transporter 7 - Arabidopsis thaliana (Mouse-ear cress)

2.A.85.3.1  Hypothetical protein
  Example: Ydg8 of Schizosaccharomyces pombe (977 aas) (Q10495) [Yeast]
  Protein: SPAC26F1.08c (Q10495) - Uncharacterized protein C26F1.08c - Schizosaccharomyces pombe (strain 972 / ATCC 24843) (Fission yeast) - 14 TMS - Membrane / Multi-pass membrane protein
  PMIDs: 11859360
  Pfam: PF11744, PF10337

2.A.85.3.2  Uncharacterized protein of 1125 aas
  Example: Eukaryota Fungi UP of Saccharomyces cerevisiae
  Protein: B3LHA7 - Putative uncharacterized protein - Saccharomyces cerevisiae (strain RM11-1a) (Baker's yeast) - 9 TMS

2.A.85.3.3  Uncharacterized protein of 1219 aas
  Example: Eukaryota Fungi UP of Saccharomyces cerevisiae
  Protein: C8Z8B0 - EC1118_1G1_1420p - Saccharomyces cerevisiae (strain Lalvin EC1118 / Prise de mousse) (Baker's yeast) - 11 TMS

2.A.85.3.4  Protein required for ubiquinone biosynthesis of 1035 aas and 14 putative TMSs
  Example: Eukaryota Fungi Protein of Komagataella pastoris
  Substrates: benzoquinone
  Protein: C4QYX5 - Protein required for ubiquinone (Coenzyme Q) biosynthesis and for respiratory growth - Komagataella pastoris (strain GS115 / ATCC 20864) (Yeast) - 13 TMS

2.A.85.3.5  Uncharacterized protein of 1040 aas
  Example: Eukaryota Fungi UP of Gloeophyllum trabeum (Brown rot fungus)
  Protein: S7PTY2 - Uncharacterized protein - Gloeophyllum trabeum (strain ATCC 11539 / FP-39264 / Madison 617) (Brown rot fungus) - 13 TMS

2.A.85.4.1  Asparagine-rich protein (clone 25C4)
  Example: Clone 25C4 of Plasmodium falciparum (669 aas) (Q25771) [Protozoa]
  Substrates: lantibiotic
  Protein: D4YEF0 - MutG family lantibiotic protection ABC superfamily ATP binding cassette transporter permease subunit - Aerococcus viridans ATCC 11563 - 5 TMS
  Pfam: PF06081

2.A.85.4.2  YgaE
  Example: Bacteria Firmicutes YgaE of Bacillus subtilis (P71083)
  Protein: ygaE (P71083) - UPF0421 protein YgaE - Bacillus subtilis (strain 168) - 3 TMS - Cell membrane / Multi-pass membrane protein
  PMIDs: 9202460, 9384377
  Pfam: PF06081

2.A.85.4.3  DUF939 (N-terminus) with C-terminal HAD hydrolase (Cof or haloacid dehydrogenase) family IIB domain; 450 aas.
  Example: Bacteria Firmicutes DUF939 protein of Clostridium methylpentosum
  Protein: C0E9K7 - HAD hydrolase, family IIB - Clostridium methylpentosum DSM 5476 - 7 TMS

2.A.85.4.4  5 or 6 TMS 'half sized', YqjA
  Example: Bacteria Firmicutes YqjA of Bacillus subtilis (322 aas) (P54538)
  Protein: yqjA (P54538) - Uncharacterized protein YqjA - Bacillus subtilis (strain 168) - 5 TMS - Cell membrane / Multi-pass membrane protein
  PMIDs: 8969508, 9384377, 19383706
  Pfam: PF06081, PF11728

2.A.85.5.1  5 or 6 TMS 'half sized', YqjA
  Example: YqjA of Bacillus subtilis (322 aas) (P54538) [Bacteria]

2.A.85.6.1  MdtO (YjcQ), Multidrug resistance protein (involved in resistance to puromycin, acriflavin and tetraphenyl arsonium chloride; acts with MdtN (TC# 8.A.1.1.3) and MdtP (TC# 1.B.17.3.9)) (Sulavik et al., 2001).
  Example: MdtO of E. coli (P32715) [Bacteria]
  Substrates: 3,6-diamino-10-methylacridinium chloride, puromycin
  Protein: mdtO (P32715) - Multidrug resistance protein MdtO - Escherichia coli (strain K12) - 9 TMS - Cell inner membrane / Multi-pass membrane protein
  PMIDs: 8265357, 9278503, 16738553, 11257026, 15919996
  Pfam: PF04632

2.A.85.6.2  FUSC family protein of 751 aas and 10 or 12 TMSs.
  Example: Bacteria Proteobacteria FUSC family protein of Burkholderia gladioli
  Substrates: drug
  Protein: WP_186167863.1 - FUSC family protein - Burkholderia gladioli - 8 TMS

2.A.85.6.3  FUSC family protein of 517 aas and 12 TMSs.
  Example: Bacteria Proteobacteria FUSC family protein of Gemmobacter intermedius
  Protein: WP_128490296.1 - FUSC family protein - Gemmobacter intermedius - 8 TMS

2.A.85.7.1  Fusaric acid resistance protein, FusC (YeeA; 352aas; 6 N-terminal TMSs plus a hydrophilic C-terminal cytoplasmic domain).
  Example: Bacteria Proteobacteria FusC of E. coli (P33011)
  Substrates: Fusaric acid
  Protein: yeeA (P33011) - Inner membrane protein YeeA - Escherichia coli (strain K12) - 5 TMS - Cell inner membrane / Multi-pass membrane protein
  PMIDs: 9097040, 9278503, 16738553, 15919996
  Pfam: PF04632

2.A.85.7.2  MutG lantibiotic protection protein with 6 N-terminal TMSs and a hydrophilic C-terminal domain.
  Example: Bacteria Proteobacteria MutG of Psychrobacter sp. 1501 (F5SU14)
  Substrates: lantibiotic
  Protein: F5SU14 - MutG family lantibiotic protection ABC superfamily ATP binding cassette transporter permease subunit - Psychrobacter sp. 1501(2011) - 7 TMS

2.A.85.8.1  Putative integral membrane protein
  Example: Bacteria Actinobacteria Putative integral membrane protein of Streptomyces coelicolor
  Protein: Q9K3P9 - Putative integral membrane protein - Streptomyces coelicolor (strain ATCC BAA-471 / A3(2) / M145) - 10 TMS

2.A.85.8.2  FUSC family protein of 460 aas and probably 12 TMSs.
  Example: Bacteria Terrabacteria group FUSC family protein of Gordonia paraffinivorans
  Protein: WP_168703288.1 - FUSC family protein - Gordonia paraffinivorans - 8 TMS

2.A.85.8.3  FUSC family protein of 383 aas and 11 or 12 TMSs, with no large hydrophilic domain.
  Example: Bacteria Proteobacteria FUSC family protein of Psychrobacter faecalis
  Protein: WP_193029940.1 - FUSC family protein - Psychrobacter faecalis - 9 TMS

2.A.85.8.4  Uncharacterized protein of 376 aas and 12 probable TMSs with no hydrophilic domain.
  Example: Eukaryota Opisthokonta UP of Enterococcus faecium
  Protein: EFS10115.1 - hypothetical protein HMPREF9522_00494 - Enterococcus faecium TX0082 - 13 TMS

2.A.85.8.5  FUSC family protein of 361 aas and 12 probable TMSs.
  Example: Bacteria Terrabacteria group Fusc family protein of Demequina subtropica
  Protein: WP_062305895.1 - FUSC family protein - Demequina subtropica - 8 TMS

2.A.85.9.1  Bacteria Actinobacteria
  Protein: Q9RD81 - Putative integral membrane protein - Streptomyces coelicolor (strain ATCC BAA-471 / A3(2) / M145) - 4 TMS

2.A.85.9.2  FUSC family protein of 423 aas and 6 TM
  Example: Bacteria Terrabacteria group FUSC family protein of Marmoricola scoriae
  Protein: WP_157682894.1 - FUSC family protein - Marmoricola scoriae - 4 TMS

2.A.85.9.3  FUSC family protein of 338 aas and 5 or 6 N-terminal TMSs plus a large C-terminal hydrophilic domain.
  Example: Bacteria Terrabacteria group FUSC family protein of Bacillus velezensis
  Protein: WP_163068906.1 - FUSC family protein - Bacillus velezensis - 3 TMS

2.A.85.9.4  FUSC family protein of 374 aas and 6 N-terminal TMSs.
  Example: Bacteria Terrabacteria group FUSC family protein of Microbacterium oxydans
  Protein: WP_052674560.1 - FUSC family protein - Microbacterium oxydans - 4 TMS

2.A.85.9.5  
  Protein: MBB5116561.1 - uncharacterized membrane protein YgaE (UPF0421/DUF939 family) - Micromonospora echinospora - 4 TMS

2.A.85.10.1  Fusaric acid resistance protein homologue
  Example: Bacteria Actinobacteria FusB homologue of Streptomyces coelicolor
  Substrates: Fusaric acid
  Protein: Q9K4J6 - Putative membrane protein - Streptomyces coelicolor (strain ATCC BAA-471 / A3(2) / M145) - 12 TMS

2.A.85.10.2  FusB homologue
  Example: Bacteria Actinobacteria FusB homologue of Streptomyces coelicolor
  Substrates: Fusaric acid
  Protein: Q9AJZ2 - Putative integral membrane protein - Streptomyces coelicolor (strain ATCC BAA-471 / A3(2) / M145) - 9 TMS

2.A.85.11.1  Uncharacterized protein of 1406 aas
  Example: Eukaryota Bangiophyceae UP of Galdieria sulphuraria
  Protein: Gasu_13720 (M2Y600) - Uncharacterized protein - Galdieria sulphuraria (Red alga) - 11 TMS

2.A.85.11.2  Uncharacterized protein of 1365 aas
  Example: Eukaryota Bangiophyceae UP of Galdieria sulphuraria
  Protein: Gasu_37020 (M2VZN8) - Uncharacterized protein - Galdieria sulphuraria (Red alga) - 13 TMS

2.A.85.11.3  Uncharacterized protein of 1638 aas
  Example: Eukaryota Bangiophyceae UP of Galdieria sulphuraria
  Protein: Gasu_03380 (M2W9J2) - Uncharacterized protein - Galdieria sulphuraria (Red alga) - 13 TMS

2.A.85.11.4  Uncharacterized protein of 1269 aas and 11 - 14 TMSs.
  Example: Eukaryota Viridiplantae UP of Chlamydomonas reinhardtii (Chlamydomonas smithii)
  Protein: A8JC73 - Predicted protein - Chlamydomonas reinhardtii - 11 TMS

2.A.85.12.1  Integral 6 TMS membrane protein which has been assigned to the FusC (fusaric acid) family. It's function is not clear.
  Example: FusC of Methanoregula boonei [Archaea, Euryarchaeota]
  Protein: A7I9Z1 - Membrane protein-like protein - Methanoregula boonei (strain DSM 21154 / JCM 14090 / 6A8) - 6 TMS

2.A.85.12.2  Uncharacterized membrane protein of 173 aas and 6 TMSs.
  Example: UP of Halothiobacillus neapolitanus (Thiobacillus neapolitanus) [Bacteria, Pseudomonadota]
  Protein: D0KX58 - Membrane protein-like protein - Halothiobacillus neapolitanus (strain ATCC 23641 / c2) (Thiobacillus neapolitanus) - 5 TMS

2.A.85.12.3  Uncharacterized membrane protein of 183 aas and 6 TMSs.
  Example: UP of Odoribacter sp. [Bacteria, Bacteroidota]
  Protein: R5PI18 - Putative membrane protein - Odoribacter sp. CAG:788 - 4 TMS

2.A.85.12.4  Uncharacterized membrane protein of 232 aas and probably 6 TMSs.
  Example: UP of Magnetospirillum fulvum [Bacteria, Pseudomonadota]
  Protein: EPY02449.1 - membrane protein-like protein - Magnetospirillum fulvum MGU-K5 - 5 TMS

2.A.85.12.5  Uncharacterized FUSC family protein of 181 aas and 6 TMSs in a 2 + 2 + 2 TMS arrangement.
  Example: UP of Alistipes communis [Bacteria, Bacteroidota]
  Protein: WP_141413363.1 - FUSC family protein - Alistipes communis - 6 TMS

2.A.85.12.6  Uncharacterized FUSC family protein of 173 aas and 6 TMSs.
  Example: UP of Methanomicrobiales archaeon [Archaea, Euryarchaeota]
  Protein: MCX6699768.1 - MAG: FUSC family protein - Methanomicrobiales archaeon - 6 TMS

2.A.85.12.7  Uncharacterized FUSC family protein of 171 aas and 6 TMSs.
  Example: UP of Pseudofrancisella aestuarii [Bacteria, Pseudomonadota]
  Protein: WP_244614595.1 - FUSC family protein - Pseudofrancisella aestuarii - 6 TMS

2.A.85.12.9  Uncharacterized FUSC family protein of 106 aas and 6 TM
  Example: UP of Candidatus Acidoferrum sp. [Bacteria, Acidobacteriota]
  Protein: HWO31136.1 - MAG TPA: FUSC family protein - Candidatus Acidoferrum sp. - 6 TMS